MNXR161006: Phospholipase A2 (18:1(9Z)/16:0) (phosphatidylethanolamine)

Reaction: hexadecanoate + 1-Oleoylglycerophosphoethanolamine (Delta 9) = Phosphatidylethanolamine(18:1(9Z)/16:0) + H2O
Not balanced or not checked.
Compounds:
- hexadecanoate (MNXM108; chebi:7896), C16H31O2, charge -1, SMILES CCCCCCCCCCCCCCCC(=O)[O-]
- 1-Oleoylglycerophosphoethanolamine (Delta 9) (MNXM9584; biggM:peole_hs), C23H46NO7P, charge 0, SMILES CCCCCCCC/C=C/CCCCCCCC(=O)OCC(O)COP(=O)(O)OCCN
- Phosphatidylethanolamine(18:1(9Z)/16:0) (MNXM1093876; biggM:pe1819Z160)
- H2O (WATER; mnx:WATER), H2O, charge 0, SMILES [H]O[H]

The same reaction in each source database:
- BiGG PLA2PE_OLE_PALM_c (Phospholipase A2 (18:1(9Z)/16:0) (phosphatidylethanolamine)): H+ + Hexadecanoate (n-C16:0) + 1-Acyl-sn-glycero-3-phosphoethanolamine (n-C18:1) = H2O H2O + Phosphatidylethanolamine(18:1(9Z)/16:0)
